MNXR158670: Acyl Coenzyme A Oxidase

Reaction: (2E,4E)-decadienoyl-CoA = (4E)-decenoyl-CoA(4-)
Not balanced or not checked.
Compounds:
- (2E,4E)-decadienoyl-CoA (MNXM1104901; chebi:62244), C31H46N7O17P3S, charge -4, SMILES CCCCC/C=C/C=C/C(=O)SCCNC(=O)CCNC(=O)[C@H](O)C(C)(C)COP(=O)([O-])OP(=O)([O-])OC[C@H]1O[C@@H](N2C=NC3=C2N=CN=C3N)[C@H](O)[C@@H]1OP(=O)([O-])[O-]
- (4E)-decenoyl-CoA(4-) (MNXM1105050; chebi:234369), C31H48N7O17P3S, charge -4, SMILES CCCCC/C=C/CCC(=O)SCCNC(=O)CCNC(=O)[C@H](O)C(C)(C)COP(=O)([O-])OP(=O)([O-])OC[C@H]1O[C@@H](N2C=NC3=C2N=CN=C3N)[C@H](O)[C@@H]1OP(=O)([O-])[O-]

The same reaction in each source database:
- BiGG HMR_3321 (Acyl Coenzyme A Oxidase): 2 H+ + 2,4-Decadienoyl Coenzyme A = 4-Decenoyl Coenzyme A
